Pathway figure: Enzymes in the starch and sucrose metabolic pathway in apical and mature leaves responded differentially to changing environment at two time points (morning, A and midday
Paper: Analysis of transcriptional response to heat stress in Rhazya stricta. Abdullah Y. Obaid, et al. BMC Plant Biol. 2016;16:252. PMC5109689, F3

Caption: Enzymes in the starch and sucrose metabolic pathway in apical and mature leaves responded differentially to changing environment at two time points (morning, A and midday. G). Upregulated (activated) in apical leaves (blue), upregulated in mature leaves (red), downregulated (repressed) in apical leaves (orange box), downregulated in mature leaves (green box)
